Pathway figure: TGFB/SMAD4 signaling pathway in immune cell; A The TGFB/SMAD4 signaling pathway promote the differentiation of naive CD4+ T cells into Th17 cells and regulatory T cells (Tregs)
Paper: The multifaceted role of SMAD4 in immune cell function. Xinmu Cui, et al. Biochem Biophys Rep. 2025 Mar;41(NA). PMC11721226, F2
Possible Homo sapiens genes, matched automatically to the figure's text: CD4, SMAD2, SMAD3

Caption: The role of TGF-β/SMAD4 signaling pathway in immune cell; A The TGF-β/SMAD4 signaling pathway promote the differentiation of naive CD4+ T cells into Th17 cells and regulatory T cells (Tregs). B The TGF-β/SMAD4 signaling pathway regulate class switch recombination (CSR), somatic hypermutation (SHM), and plasma cell differentiation in B cells. C Moderate TGF-β/SMAD4 signaling promote NK cell maturation and the expression of cytotoxic molecules such as perforin and granzyme. High levels of TGF-β/SMAD4 signaling inhibit NK cell cytotoxicity. D The TGF-β/SMAD4 signaling promote M2 polarization and inhibit M1 polarization in Macrophage. E The TGF-β/SMAD4 signaling inhibit DC maturation and promote the development of tolerogenic DCs
